# OSR2 (odd-skipped related transciption factor 2)

Organism: Homo sapiens
Source: CollecTRI2
Regulator class: DNA-binding transcription factor
Content: signed links from curated resources and from text mining of abstracts (ExTRI2); counts in brackets are statements of an increase or a decrease

Activated targets (13):
- MSX1 (msh homeobox 1): ExTRI2 (2 up, 1 down); PMID 31240991, 21420399, 23250216
- WNT9B (Wnt family member 9B): ExTRI2; PMID 21262216
- GDF5 (growth differentiation factor 5): ExTRI2; PMID 21262216
- NOG (noggin): ExTRI2 (2 up, 0 down); PMID 31240991
- TNC (tenascin C): ExTRI2; PMID 34557486
- CCN2 (cellular communication network factor 2): ExTRI2; PMID 23816882
- WNT4 (Wnt family member 4): ExTRI2; PMID 21262216
- IGFBP1 (insulin like growth factor binding protein 1): ExTRI2; PMID 35146559
- SOX9 (SRY-box transcription factor 9): ExTRI2; PMID 34557486
- SOSTDC1 (sclerostin domain containing 1): ExTRI2; PMID 31240991
- FGF10 (fibroblast growth factor 10): ExTRI2 (2 up, 0 down); PMID 19389375, 25916343
- HDAC6 (histone deacetylase 6): ExTRI2; PMID 37429230
- OSR1 (odd-skipped related transcription factor 1): ExTRI2; PMID 15175245, 17547533

Repressed targets (17):
- GLB1 (galactosidase beta 1): ExTRI2; PMID 17941042
- BMP3 (bone morphogenetic protein 3): ExTRI2; PMID 28731788
- BMP4 (bone morphogenetic protein 4): ExTRI2 (1 up, 2 down); PMID 21420399, 19706870, 19251632
- COL2A1 (collagen type II alpha 1 chain): ExTRI2; PMID 26542169
- SHH (sonic hedgehog signaling molecule): ExTRI2 (1 up, 1 down); PMID 34557486, 31240991
- BMP5 (bone morphogenetic protein 5): ExTRI2; PMID 28731788
- BMP7 (bone morphogenetic protein 7): ExTRI2; PMID 28731788
- SEMA3D (semaphorin 3D): ExTRI2 (0 up, 2 down); PMID 28731788
- SEMA3A (semaphorin 3A): ExTRI2 (0 up, 2 down); PMID 28731788
- SOX6 (SRY-box transcription factor 6): ExTRI2; PMID 28731788
- MEF2C (myocyte enhancer factor 2C): ExTRI2; PMID 28731788
- FGF3 (fibroblast growth factor 3): ExTRI2 (1 up, 1 down); PMID 31240991, 25916343
- RUNX2 (RUNX family transcription factor 2): ExTRI2; PMID 25916343
- SP7 (Sp7 transcription factor): ExTRI2; PMID 28731788
- DKK2 (dickkopf Wnt signaling pathway inhibitor 2): ExTRI2 (1 up, 1 down); PMID 28605600, 27713059
- SEMA3E (semaphorin 3E): ExTRI2; PMID 28731788
- SFRP2 (secreted frizzled related protein 2): ExTRI2 (1 up, 1 down); PMID 28605600, 27713059

Targets with no sign in the literature, given a positive sign by the database's default rules (2):
- PAX9 (paired box 9): ExTRI2; PMID 15175245
- TGFB3 (transforming growth factor beta 3): ExTRI2; PMID 15175245
